Pathway: N-acetylneuraminate degradation
Organism: Mycoplasma capricolum subsp. capricolum (strain California kid / ATCC 27343 / NCTC 10154)

Class: Amino-sugar metabolism

Sub-pathway: D-fructose 6-phosphate from N-acetylneuraminate
Step 3 of 5: N-acetylmannosamine-6-phosphate 2-epimerase, gene nanE (MCAP_0419), UniProt Q2SS69, EC 5.1.3.9
  an N-acyl-D-mannosamine 6-phosphate => an N-acyl-D-glucosamine 6-phosphate [RHEA:23932]
  aldehydo-N-acetyl-D-mannosamine 6-phosphate => N-acetyl-D-glucosamine 6-phosphate [RHEA:25257]
  Evidence for the pathway: by sequence model
